L-arginine biosynthesis in Thermosynechococcus vestitus (strain NIES-2133 / IAM M-273 / BP-1)

Class: Amino-acid biosynthesis

Sub-pathway: L-ornithine and N-acetyl-L-glutamate from L-glutamate and N(2)-acetyl-L-ornithine (cyclic)
Step 1 of 1: Arginine biosynthesis bifunctional protein ArgJ, gene argJ (tll1911), UniProt Q8DHN4, EC 2.3.1.35, 2.3.1.1
  N(2)-acetyl-L-ornithine + L-glutamate = N-acetyl-L-glutamate + L-ornithine [RHEA:15349]
  L-glutamate + acetyl-CoA = N-acetyl-L-glutamate + CoA + H(+) [RHEA:24292]
  Location: Cytoplasm
  Evidence for the pathway: by sequence model

Sub-pathway: N(2)-acetyl-L-ornithine from L-glutamate
Step 1 of 4: Arginine biosynthesis bifunctional protein ArgJ, gene argJ (tll1911), UniProt Q8DHN4, EC 2.3.1.35, 2.3.1.1
  N(2)-acetyl-L-ornithine + L-glutamate = N-acetyl-L-glutamate + L-ornithine [RHEA:15349]
  L-glutamate + acetyl-CoA = N-acetyl-L-glutamate + CoA + H(+) [RHEA:24292]
  Location: Cytoplasm
  Function: Catalyzes two activities which are involved in the cyclic version of arginine biosynthesis: the synthesis of N-acetylglutamate from glutamate and acetyl-CoA as the acetyl donor, and of ornithine by transacetylation between N(2)-acetylornithine and glutamate.
  Evidence for the pathway: by sequence model
Step 2 of 4: Acetylglutamate kinase, gene argB (tll1408), UniProt P59303, EC 2.7.2.8
  N-acetyl-L-glutamate + ATP = N-acetyl-L-glutamyl 5-phosphate + ADP [RHEA:14629]
  Location: Cytoplasm
  Evidence for the pathway: by sequence model
Step 3 of 4: N-acetyl-gamma-glutamyl-phosphate reductase, gene argC (tll2219), UniProt P59312, EC 1.2.1.38
  N-acetyl-L-glutamate 5-semialdehyde + phosphate + NADP(+) = N-acetyl-L-glutamyl 5-phosphate + NADPH + H(+) [RHEA:21588]
  Location: Cytoplasm
  Evidence for the pathway: by sequence model
Step 4 of 4: Acetylornithine aminotransferase, gene argD (tlr1328), UniProt P59322, EC 2.6.1.11
  N(2)-acetyl-L-ornithine + 2-oxoglutarate = N-acetyl-L-glutamate 5-semialdehyde + L-glutamate [RHEA:18049]
  Cofactors: pyridoxal 5'-phosphate
  Location: Cytoplasm
  Evidence for the pathway: by sequence model

Sub-pathway: carbamoyl phosphate from bicarbonate
Step 1 of 1: Carbamoyl phosphate synthase small chain, gene carA (tll0760), UniProt Q8DKU5, EC 6.3.5.5
  hydrogencarbonate + L-glutamine + 2 ATP + H2O = carbamoyl phosphate + L-glutamate + 2 ADP + phosphate + 2 H(+) [RHEA:18633]
  L-glutamine + H2O = L-glutamate + NH4(+) [RHEA:15889]
  Evidence for the pathway: by sequence model

Sub-pathway: L-arginine from L-ornithine and carbamoyl phosphate
Step 1 of 3: Ornithine carbamoyltransferase, gene argF (tll1106), UniProt Q8DJW4, EC 2.1.3.3
  carbamoyl phosphate + L-ornithine = L-citrulline + phosphate + H(+) [RHEA:19513]
  Location: Cytoplasm
  Evidence for the pathway: by sequence model
Step 2 of 3: Argininosuccinate synthase, gene argG (tlr0712), UniProt Q8DKY7, EC 6.3.4.5
  L-citrulline + L-aspartate + ATP = 2-(N(omega)-L-arginino)succinate + AMP + diphosphate + H(+) [RHEA:10932]
  Location: Cytoplasm
  Evidence for the pathway: by sequence model
Step 3 of 3: Argininosuccinate lyase, gene argH (tll0366), UniProt Q8DLW0, EC 4.3.2.1
  2-(N(omega)-L-arginino)succinate = fumarate + L-arginine [RHEA:24020]
  Location: Cytoplasm
  Evidence for the pathway: by sequence model
